Organism: Saccharomyces cerevisiae S288C
EC: 3.6.5.2
General function: small GTPase mediated signal transduction
Specific function: Acts as a central regulator in the cell wall integrity signaling pathway, which is regulated by the cell cycle and in response to various types of cell wall stress. Integrates signals from different cell surface sensors, and activates a set of effectors, regulating processes including beta-glucan synthesis at the site of wall remodeling, gene expression related to cell wall biogenesis, organization of the actin cytoskeleton, and protein- and secretory vesicle-targeting to the growth site. Activates the protein kinase C (PKC1) MAP kinase cascade, the beta-1,3-glucan synthase (FKS1), the formin BNI1, the exocyst component SEC3 and the transcription factor SKN7.

Pathways
Stress-activated signalling pathways: cell wall stress test 1 (PW007861)

Gene Ontology
Function: Golgi apparatus; regulation of secondary cell septum biogenesis; incipient cellular bud site; regulation of vacuole fusion, non-autophagic; mating projection tip; small GTPase mediated signal transduction; peroxisomal membrane; peroxisome; actin cytoskeleton organization; actin cytoskeleton reorganization; budding cell bud growth; cellular bud neck septin ring organization; positive regulation of endocytosis; positive regulation of protein kinase C signaling; cellular bud neck; regulation of cell size; GTP binding; regulation of cell wall (1->3)-beta-D-glucan biosynthetic process; GTPase activity; regulation of exocyst localization; 1,3-beta-D-glucan synthase complex; regulation of fungal-type cell wall organization; cellular bud tip; regulation of protein localization; endosome membrane

Protein: GTP-binding protein RHO1 (RHO1, YPR165W, UniProt P06780); also called Rho-type GTPase 1